Gsdmd palmitoylation by Zdhhc5 and Zdhhc9 promotes pyroptosis (Mouse)
Organism: Mus musculus
Type: Gene Ontology causal activity model
Gene products: Casp4, Gsdmd, Nlrp3, Pycard, Zdhhc5, Zdhhc9

Activities in causal order:
1. protein-cysteine S-palmitoyltransferase activity, enabled by Zdhhc5 [GO_REF:0000024]
   input: Gsdmd [GO_REF:0000024]
   part of: positive regulation of pyroptotic inflammatory response [PMID 38530158]
   indirectly positively regulates (+) step 3 (Casp4 cysteine-type endopeptidase activity) [GO_REF:0000024]
2. protein-cysteine S-palmitoyltransferase activity, enabled by Zdhhc9 [GO_REF:0000024]
   input: Gsdmd [GO_REF:0000024]
   part of: positive regulation of pyroptotic inflammatory response [PMID 38530158]
   indirectly positively regulates (+) step 3 (Casp4 cysteine-type endopeptidase activity) [GO_REF:0000024]
3. cysteine-type endopeptidase activity, enabled by Casp4 [PMID 30135078]
   input: Gsdmd [PMID 30135078]
   occurs in: cytosol [PMID 16670335]
   part of: protein maturation (part of non-canonical inflammasome complex assembly) [PMID 30135078]
   directly positively regulates (+) step 4 (Gsdmd phosphatidylinositol-4,5-bisphosphate binding)
4. phosphatidylinositol-4,5-bisphosphate binding, enabled by Gsdmd [PMID 27383986]
   occurs in: plasma membrane [PMID 27383986]
   part of: pyroptotic cell death [PMID 27383986]
   directly positively regulates (+) step 5 (Gsdmd wide pore channel activity)
5. wide pore channel activity, enabled by Gsdmd [PMID 27339137]
   occurs in: plasma membrane [PMID 27339137]
   part of: pyroptotic cell death [PMID 27339137]
   is causally upstream of, positive effect (+) step 6 (Nlrp3 signaling adaptor activity)
6. signaling adaptor activity, enabled by Nlrp3 [PMID 26173909]
   input: Pycard [PMID 26173909]
   occurs in: membrane [PMID 26173909]
   part of: NLRP3 inflammasome complex assembly [PMID 26173909]